# (Gal)7 (GlcNAc)5
KEGG glycan G02696

Properties:
  Mass: 2169
  Composition: (Gal)7 (GlcNAc)5

Cross-references:
  CCSD
  GlyTouCan: G31005JA
  JCGGDB: JCGG-STR009674
